# WDR72
Organism: Homo sapiens
Identifier: Q3MJ13
Protein name: WD repeat-containing protein 72

Regulation collected from pathway and interaction resources:
E2F4 (Transcription factor E2F4) regulates transcription of WDR72 [HTRIdb; PMID 17531812]

Intercellular roles and location: intracellular